Organism: Homo sapiens
Source: CellChatDB v2

Ligand -> receptor pairs (+ joins subunits):
- PROC -> PROCR+HSP90AA1 (secreted signaling; PMID 35320720)
- PROC -> PROCR+F2R (secreted signaling; PMID 29217770)

Ligand-side genes: PROC (Vitamin K-dependent protein C)
Receptor genes: F2R (Proteinase-activated receptor 1); HSP90AA1 (Heat shock protein HSP 90-alpha); PROCR (Endothelial protein C receptor)

Signalling family: PROCR signalling